Reaction: CO2 + 3-Oxododecanoyl-[acyl-carrier protein] + acyl carrier protein = carboxyacetyl-[acyl-carrier protein] + Decanoyl-ACP (n-C10:0ACP)
Not balanced or not checked.
Compounds:
- CO2 (MNXM13; chebi:16526), CO2, charge 0, SMILES O=C=O
- 3-Oxododecanoyl-[acyl-carrier protein] (MNXM728596; biggM:3oddecACP), C23H41N2O9PS*, charge -1, SMILES [*]OP(=O)([O-])OCC(C)(C)C(O)C(=O)NCCC(=O)NCCSC(=O)CC(=O)CCCCCCCCC
- acyl carrier protein (named as in the source reaction)
- carboxyacetyl-[acyl-carrier protein] (MNXM731937; chebi:17330), C3H3O3S*, charge 0, SMILES [*]SC(=O)CC(=O)O
- Decanoyl-ACP (n-C10:0ACP) (MNXM90236; biggM:dcaACP)

The same reaction in each source database:
- BiGG: 3-Oxododecanoyl-[acyl-carrier protein] + Acyl carrier protein + CO2 CO2 = Decanoyl-ACP (n-C10:0ACP) + H+ + Malonyl-[acyl-carrier protein]
- BiGG: 3-Oxododecanoyl-[acyl-carrier protein] + Acyl carrier protein + CO2 CO2 = Decanoyl-ACP (n-C10:0ACP) + Malonyl-[acyl-carrier protein]
- BiGG: Acyl carrier protein + CO2 CO2 + 3-Oxododecanoyl-[acyl-carrier protein] = Decanoyl-ACP (n-C10:0ACP) + H+ + Malonyl-[acyl-carrier protein]

Names: 3-oxoacyl-[acyl-carrier-protein] synthase (n-C12:0); 3-oxoacyl-[acyl-carrier-protein] synthase (C12:0 forming)(mitochondrial); fatty-acyl-CoA synthase system
EC numbers: 2.3.1.86 (fatty-acyl-CoA synthase system)
Source identifiers: BiGG 3OAS120, BiGG 3OAS120_1, BiGG 3OAS120_h, BiGG 3OAS120_m
MetaNetX MNXR94955
